MNXR179517: RXN-8014

Reaction: (E)-sinapaldehyde (MNXM2283) + NADP(+) (MNXM5) = (E)-sinapate (MNXM726760) + NADPH (MNXM738702)
Not balanced or not checked.
Compounds:
- (E)-sinapaldehyde (MNXM2283; chebi:27949), C11H12O4, charge 0, SMILES COC1=CC(/C=C/C=O)=CC(OC)=C1O
- NADP(+) (MNXM5; chebi:58349), C21H25N7O17P3, charge -3, SMILES NC(=O)C1=CC=C[N+]([C@@H]2O[C@H](COP(=O)([O-])OP(=O)([O-])OC[C@H]3O[C@@H](N4C=NC5=C4N=CN=C5N)[C@H](OP(=O)([O-])[O-])[C@@H]3O)[C@@H](O)[C@H]2O)=C1
- (E)-sinapate (MNXM726760; chebi:30023), C11H11O5, charge -1, SMILES COC1=CC(/C=C/C(=O)[O-])=CC(OC)=C1O
- NADPH (MNXM738702; chebi:57783), C21H26N7O17P3, charge -4, SMILES NC(=O)C1=CN([C@@H]2O[C@H](COP(=O)([O-])OP(=O)([O-])OC[C@H]3O[C@@H](N4C=NC5=C4N=CN=C5N)[C@H](OP(=O)([O-])[O-])[C@@H]3O)[C@@H](O)[C@H]2O)C=CC1

The same reaction in each source database:
- ModelSEED rxn30939 (RXN-8014; reac_1003): NADP + Sinapaldehyde = NADPH + Sinapate
